kinesin family member 6/9
KEGG ortholog K10397
Symbol: KIF6_9

Pathways:
- Motor proteins (map04814)

Functional classification:
- KEGG Orthology (KO) > Brite Hierarchies > Protein families: signaling and cellular processes > Cytoskeleton proteins
- Cytoskeleton proteins > Eukaryotic cytoskeleton proteins > Microtubules > Tubulin-binding proteins > Kinesins

Genes in model organisms:
- Homo sapiens (human): KIF6, KIF9
- Mus musculus (house mouse): Kif9, Kif6
- Rattus norvegicus (rat): Kif6, Kif9
- Danio rerio (zebrafish): kif6, kif9

Cross-references:
- GO: 0003777

References:
- Andrieu G et al. The GTPase Gem and its partner Kif9 are required for chromosome alignment, spindle length control, and mitotic progression. FASEB J 26:5025-34 (2012) PMID:22964304
- Wu G et al. Association of KIF6 variant with lipid level and angiographic coronary artery disease events risk in the Han Chinese population. Molecules 17:11269-80 (2012) PMID:23001387
